MNXR181730: aldehyde dehydrogenase [NAD(P)+]

Reaction: NADH (MNXM10) + lesquerolate (MNXM741023) = crocetin dialdehyde (MNXM4535) + NAD(+) (MNXM8) + H2O (WATER)
Not balanced or not checked.
Compounds:
- NADH (MNXM10; chebi:57945), C21H27N7O14P2, charge -2, SMILES NC(=O)C1=CN([C@@H]2O[C@H](COP(=O)([O-])OP(=O)([O-])OC[C@H]3O[C@@H](N4C=NC5=C4N=CN=C5N)[C@H](O)[C@@H]3O)[C@@H](O)[C@H]2O)C=CC1
- lesquerolate (MNXM741023; metacycM:CPD-12170), C20H37O3, charge -1, SMILES CCCCCC[C@@H](O)C/C=C\CCCCCCCCCC(=O)[O-]
- crocetin dialdehyde (MNXM4535; chebi:53166), C20H24O2, charge 0, SMILES C/C(C=O)=C\C=C\C(C)=C\C=C\C=C(C)\C=C\C=C(/C)C=O
- NAD(+) (MNXM8; chebi:57540), C21H26N7O14P2, charge -1, SMILES NC(=O)C1=CC=C[N+]([C@@H]2O[C@H](COP(=O)([O-])OP(=O)([O-])OC[C@H]3O[C@@H](N4C=NC5=C4N=CN=C5N)[C@H](O)[C@@H]3O)[C@@H](O)[C@H]2O)=C1
- H2O (WATER; mnx:WATER), H2O, charge 0, SMILES [H]O[H]
EC numbers: 1.2.1.5 (aldehyde dehydrogenase [NAD(P)(+)])

The same reaction in each source database:
- ModelSEED rxn36413 (aldehyde dehydrogenase [NAD(P)+]; ALDEHYDE-DEHYDROGENASE-NADORNOP+-RXN.c.metaexp.CPD-12170_CPD-8660_NAD_NADH; ALDH; aldehyde:NAD(P)+ oxidoreductase): H2O + NAD + 12 H+ + Crocetin dialdehyde = NADH + lesquerolate
